ARP6 (SGD:S000004075)
GO-CAM causal activity model. Organism: Saccharomyces cerevisiae S288C.

Annotated activities:
- ARP6 acts in chromatin remodeling [PMID 14645854]
- ARP6 has nucleosome binding [PMID 16299513]
Other statements:
- ARP6 (located in cytoplasm) [PMID 11011149]
- ARP6 (located in nuclear periphery) [PMID 25817432]
- ARP6 (part of Swr1 complex) [PMID 14690608]